Complex: LolCDE lipoprotein ABC transporter complex
Organism: Escherichia coli K-12
Complex Portal accession: CPX-4262
Assembly: Heterotetramer

Mediates the detachment of outer membrane-specific lipoproteins from the inner membrane. The recognition of lipoproteins by LolC and/or LolE occurs on the periplasmic side of the inner membrane. LolD hydrolyses ATP on the cytoplasmic side of the inner membrane providing the driving force for the release reaction. Member of a small subclass of eukaryote-type (EK-type) ABC transporters that uses mechano-transmission to perform work in the periplasm rather than for transmembrane transport.

Properties: ATP-binding cassette (ABC) transporters are integral membrane proteins that actively transport molecules across the lipid membrane against a concentration gradient, using the energy derived from the hydrolysis of ATP. Transmembrane-domain (TMD) containing proteins form the transport channel and consist of several membrane-spanning alpha-helices. Nucleotide binding domain (NBD) proteins bind and hydrolyse ATP inducing conformational changes in these proteins. EK-type ABC transporters are generally exporters, moving substances from the cytoplasm out of the cell and in some cases evolutionary modifications have led to gene fusion between the separate TMD and NBD component genes. ABC transporters generally have at least 10 transmembrane segments whereas both LolC and LolE span the membrane only 4 times giving 8 transmembrane segments and each have a large approximately 200 amino acids domain between the first and second transmembrane segments which is exposed to the periplasm. .

Gene Ontology: ATP-binding cassette (ABC) transporter complex (GO:0043190); ATPase-coupled transmembrane transporter activity (GO:0042626); ATPase activity (GO:0016887); ATP binding (GO:0005524); lipoprotein localization to outer membrane (GO:0044874)

Components:
lolC (Lipoprotein-releasing system transmembrane protein LolC, UniProt P0ADC3), 1 copy
lolD (Lipoprotein-releasing system ATP-binding protein LolD, UniProt P75957), 2 copies
lolE (Lipoprotein-releasing system transmembrane protein LolE, UniProt P75958), 1 copy

EC: 7.6.2
PDB structures: 7v8m, 7v8i, 7mdy, 7ari, 7ark
EMDB maps: EMD-31804, EMD-31802, EMD-23784, EMD-11883, EMD-11885
Evidence: physical interaction evidence used in manual assertion (ECO:0000353); intact:EBI-21405841
References: PMID 18634750